Transport systems of one family in the Transporter Classification Database (Putative transport proteins).

UP of 270 aas with an N-terminal HTH domain and 5 C-terminal TMSs in a 1 + 4 TMS arrangement.
  Example: UP of Candidatus Bathyarchaeota
  Protein: OYT52266 - OYT52266.1 hypothetical protein B6U66_02540 - Candidatus Bathyarchaeota archaeon ex4484_135 - 5 TMS

Uncharacterized protein of 275 aas and 5 C-terminal TMSs.
  Example: UP of Bacteroidetes bacterium (marine sediment metagenome)
  Protein: RLD40416.1 - hypothetical protein DRI86_15295 - Bacteroidetes bacterium - 5 TMS

ArsR family of transcriptional regulators (N-terminal domain) with 5 C-terminal TMSs.
  Example: ArsR of Euryarchaeota archaeon
  Protein: RMG30132.1 - ArsR family transcriptional regulator - Euryarchaeota archaeon - 5 TMS

Winged helix-turn-helix transcriptional regulator of 136 aas and 0 TMSs. This protein corresponds to the N-terminal hydrophilic domain of the other members of this family.
  Example: Tx factor of Thermococcus kodakarensis
  Protein: WP_011249992.1 - winged helix-turn-helix transcriptional regulator - Thermococcus kodakarensis

Name of this entry: The Uncharacterized Archaeal/Bacterial 5 TMS (UAB5) Family (TC 9.B.333).